Zur regulon
Bartonella quintana str. Toulouse, RegPrecise 3

Biological process: Zinc homeostasis
Effector: Zinc ion, (Zn2+)
Regulator family: FUR
Regulator locus tag: BQ10010
Regulog: Zur - Rhizobiales
Regulator type: Transcription factor
Regulation mode: repressor
Size: 3 genes in 1 operons
Method: comparative genomics reconstruction; positions are relative to the first gene's start codon

Regulated operons:
Operon znuC-znuB-znuA
  Site: CAAATGTTATATTATTACATAAC at -56 (score 6.2)
  znuC (BQ01790): Zinc ABC transporter, ATP-binding protein ZnuC
  znuB (BQ01780): Zinc ABC transporter, inner membrane permease protein ZnuB
  znuA (BQ01770): Zinc ABC transporter, periplasmic-binding protein ZnuA
